Causal activity model. Organism: Drosophila melanogaster.

1. glucose-6-phosphate isomerase activity, enabled by Pgi [direct assay: PMID 109448]
   occurs in: cytosol [PMID 109448]
   output: beta-D-fructofuranose 6-phosphate(2-) [FB:FBrf0033426, PMID 109448]
   part of: glycolytic process [PMID 17159148]

2. L-glutamine:D-fructose-6-phosphate transaminase (isomerizing) activity, enabled by Gfat1 [direct assay: PMID 11716769]
   beta-D-fructofuranose 6-phosphate(2-) + L-glutamine zwitterion => L-glutamate(1-) + 2-ammonio-2-deoxy-D-glucopyranose 6-phosphate(1-)
   occurs in: cytosol [PMID 32615907]
   part of: UDP-N-acetylglucosamine biosynthetic process [GO_REF:0000024]

3. glucosamine 6-phosphate N-acetyltransferase activity, enabled by Gnpnat [sequence similarity: PMID 15857769]
   2-ammonio-2-deoxy-D-glucopyranose 6-phosphate(1-) => N-acetyl-D-glucosamine 6-phosphate(2-)
   occurs in: cytosol [GO_REF:0000111]
   part of: UDP-N-acetylglucosamine biosynthetic process [GO_REF:0000024]

4. phosphoacetylglucosamine mutase activity, enabled by nst [sequence similarity: GO_REF:0000024]
   N-acetyl-D-glucosamine 6-phosphate(2-) => N-acetyl-alpha-D-glucosamine 1-phosphate(2-)
   occurs in: cytosol [GO_REF:0000111]
   part of: UDP-N-acetylglucosamine biosynthetic process [PMID 22375049]

5. UDP-N-acetylglucosamine diphosphorylase activity, enabled by mmy [mutant phenotype: PMID 16793242]
   N-acetyl-alpha-D-glucosamine 1-phosphate(2-) => UDP-N-acetyl-alpha-D-glucosamine(2-) [FB:FBrf0195253, PMID 16793242]
   occurs in: cytosol [GO_REF:0000024]
   part of: UDP-N-acetylglucosamine biosynthetic process [PMID 16793242]

Gene products: Gfat1, Gnpnat, Pgi, mmy, nst

Model: UDP-N-acetylglucosamine biosynthetic process (de novo) (Dmel)